Adenine
Homo sapiens, Comparative Toxicogenomics Database, MeSH D000225

Adenine results in decreased expression of mRNA:
- BLM, BTG1, BTG2, BTG3, CCDC51, CCNE2, CDC25A, CDC6, CDKN1A, CHAF1A, CHAF1B, CLN8, COA7, CPT2, DDIT4, DUSP14, E2F1, ENC1, FDXR, FOXJ2, FZD1, GCH1, GDF15, GRPEL1, ID3, INTS15, ISG20L2, KIF20A, LHX2, LRRC47, MCM10, MPZL1, MRM2, MSH6, ORAI3, PALB2, PELO, PHLDA3, PIDD1, PLEKHF1, PLXNB2, PPM1D, PRKAB1, PSMC3IP, PTP4A1, PUS3, RAD51C, RAP2B, RBM34, RFC1, RGS16, RNF113A, RNF19B, SAC3D1, SDC1, SDHAF1, SESN1, SGK1, SLBP, SLC1A5, TIGAR, TIPIN, TMEM185B, TNFRSF10B, TNFSF9, TOP3A, TOR1A, TRIAP1, TRIM22, TRIM26, TRIM32, TRIM38, UTP3, XPC, ZBED1, ZBTB24, ZFP36L1, ZNF200, ZNF202, ZNF232, ZNF337, ZNF45, ZNF544 (PMID 24211769)

Interactions in context:
- APP protein mutant form results in decreased abundance of Adenine (PMID 39172838)
- PF-06840003 inhibits the reaction [APP protein mutant form results in decreased abundance of Adenine] (PMID 39172838)
- Adenine inhibits the reaction [deoxynivalenol results in increased expression of CXCL8 protein] (PMID 18308354)
- Adenine inhibits the reaction [deoxynivalenol inhibits the reaction [[IFNG protein co-treated with TNF protein co-treated with IL1B protein] results in increased expression of NOS2 protein]] (PMID 25766886)
- Adenine affects the reaction [deoxynivalenol affects the expression of TFF1 mRNA] (PMID 30854615)
- Adenine affects the reaction [deoxynivalenol affects the expression of TFF2 mRNA] (PMID 30854615)
- Adenine affects the reaction [deoxynivalenol affects the expression of TFF3 mRNA] (PMID 30854615)

Effects on cell and tissue processes:
- [bisphenol AF affects adenine metabolic process] which results in decreased abundance of Adenine, in Hep G2 Cells (PMID 37094511)
- [[Cadmium Chloride results in increased abundance of Cadmium] which affects adenine metabolic process] which results in decreased abundance of Adenine, in Adipocytes, Cells, Cultured (PMID 35301059)
- [Isoniazid affects adenine metabolic process] which results in increased abundance of Adenine, in Hep G2 Cells (PMID 40015660)
- [[Plasticizers co-treated with Cosmetics co-treated with Flame Retardants co-treated with perfluorooctanoic acid co-treated with Phytoestrogens] affects adenine metabolic process] which affects the abundance of Adenine, in MCF-7 Cells (PMID 33325755)
- [[Polystyrenes results in increased abundance of Microplastics] which affects metabolic process] which results in increased abundance of Adenine, in Liver, Epithelial Cells, Cell Line, Transformed (PMID 38065500)
- [perfluorooctanoic acid affects neurotransmitter metabolic process] which results in decreased abundance of Adenine, in Neurons, Cell Line, Tumor (PMID 34029635)
- [Zoledronic Acid affects regulation of cellular metabolic process] which results in increased abundance of Adenine, in Kidney Tubules, Proximal, Epithelial Cells, Cell Line (PMID 28871336)
- [sodium arsenite results in increased RNA methylation] which results in increased methylation of Adenine, in Keratinocytes, Cell Line (PMID 30654086)
